L-isoleucine degradation III (oxidative Stickland reaction) (MetaCyc pathway; reactions matched in BKMS-react)

1. L-isoleucine + 2-oxoglutarate = 3-methyl-2-oxopentanoate + L-glutamate
   enzyme: branched-chain-amino-acid transaminase (EC 2.6.1.42) [Homo sapiens BCAT1, BCAT2; Mus musculus Bcat1, Bcat2; Saccharomyces cerevisiae S288C BAT1, BAT2; Escherichia coli K-12 ilvE; Arabidopsis thaliana BCAT1, BCAT2, BCAT3, BCAT5, BCAT6; Bacillus subtilis subsp. subtilis str. 168 ilvE, ilvK]; 2-aminohexanoate transaminase (EC 2.6.1.67); (R)-amine:2-oxo acid transaminase (EC 2.6.1.B21)
   note: Also acts on L-leucine and L-valine.; natural substrates
   ids: KEGG R02199; MetaCyc BRANCHED-CHAINAMINOTRANSFERILEU-RXN; SABIO-RK 2171,9086; BRENDA BS356522,BS452227
2. (S)-3-Methyl-2-oxopentanoic acid + CoA + 2 Oxidized ferredoxin <=> (S)-2-Methylbutanoyl-CoA + CO2 + 2 Reduced ferredoxin + H+
   enzyme: 3-methyl-2-oxobutanoate dehydrogenase (ferredoxin) (EC 1.2.7.7)
   note: natural substrates, generic, protein
   ids: KEGG R08567; MetaCyc RXN-19503
3. (2S)-2-methylbutanoyl-CoA + H2O = 2-methylbutanoate + coenzyme A + H+
   enzyme:  (EC 3.1.2)
   note: natural substrates
   ids: MetaCyc RXN-15031
Gene names in square brackets are Swiss-Prot proteins with that EC number.